Target: FNDC7
Organism: Homo sapiens
Identifier: Q5VTL7
Protein name: Fibronectin type III domain-containing protein 7

Regulation collected from pathway and interaction resources:
1. AR (Androgen receptor) regulates transcription of FNDC7 [HTRIdb; PMID 20610535]

Intercellular roles and location: ecm, secreted